# D-Hexose 6-phosphate
KEGG compound C02965

Properties
* Formula: C6H13O9P
* Exact mass: 260.0297
* Mol weight: 260.14

Reactions
* ATP + D-Hexose <=> ADP + D-Hexose 6-phosphate (R02848, EC 2.7.1.1)
* ITP + D-Hexose <=> IDP + D-Hexose 6-phosphate (R02849, EC 2.7.1.1)
* dATP + D-Hexose <=> dADP + D-Hexose 6-phosphate (R02850, EC 2.7.1.1)

Comment
* Generic compound in reaction hierarchy

Cross-references
* PubChem: 5880
* ChEBI: 182132 4195
* NIKKAJI: J2.740.287I
